Cross-Talk Between Tumor Cells Undergoing Epithelial to Mesenchymal Transition and Natural Killer Cells in Tumor Microenvironment in Colorectal Cancer
Cross-Talk Between Tumor Cells Undergoing Epithelial to Mesenchymal Transition and Natural Killer Cells in Tumor Microenvironment in Colorectal Cancer. Ana Vuletić, et al. Front Cell Dev Biol. 2021;9:750022. PMC8631470, F1

Mechanisms of activation and inhibition of NK cell antitumor activity against tumor cell undergoing epithelial to mesenchymal transition (EMT). The expression of major activating (blue) and inhibitory (red) receptors by NK cells and their ligands on tumor cells determines antitumor activity (cytotoxicity and IFN-γ production). Tumor cells during EMT downregulate the expression of MHC class I and E-cadherin ligands for inhibitory receptors KIRDL (Killer cell immunoglobulin like receptors long cytoplasmic tail) and KLRG1 (Killer Cell Lectin Like Receptor G1), respectively, and upregulate MICA/B and CADM1 ligands for activating receptors NKG2D and CRTAM, respectively, that increases tumor cell susceptibility to NK cell activity. Increased expression of PCNA and galectin-3 ligands for NKp44 and NKp30 receptors, respectively, upregulation of immune checkpoint receptors (PD-1, TIM3, TIGIT) on NK cells and upregulation of PD-1 ligand (PDL-1) and TIM3 ligands (CECAM1, HMGB1) during EMT, have negative effect on NK cell function. Moreover, the expression of MUC-1 protein in tumor cells inhibits NK cell killing of EMT tumor cells via TNF related apoptosis inducing ligand (TRAIL) via inhibition of Bax dimerization. NK cells upregulate the expression of PD-1, TIM3, and TIGIT immune checkpoint receptors that alongside with matrix metalloproteinase ADAM17- induced CD16 receptor shedding in tumor microevent during EMT reduces NK cell activity. Structural motifs involved in activating signaling are green while inhibitory are red: Tyrosine-based motif (YINM) structural motifs and DNAX-activating protein (DAP10) are associated with NKG2D and induce NK cell activation. Immunoreceptor tyrosine-based inhibitory (ITIM) structural motifs are associated with KIRDL, KLRG1, TIGIT, and NKp44 (when ligated to PCNA) receptors during NK cell inhibition. Inhibitory receptor KIRDL suppresses NK cell activity ITIM by recruiting protein tyrosine phosphatase (SHP-1). TIM-3 receptor inhibitory signaling is mediated through Tyrosine 256 (Ty256) structural motif that interacts with HLA-B-associated transcript 3 (BAT3). Fas-associated death domain (FADD) is transmits TRAIL and TRAIL receptor (TRAILR) signaling pathway that is during EMT inhibited by MUC-1 binding that prevents Bax dimerization and apoptosis of tumor cell.

Automatic matches of the figure's words to Homo sapiens gene names (unchecked): BAX, PCNA, PVR, ADAM17, HMGB1, TIGIT, CRTAM, MICB, MICA, CADM1, CDH1
Automatic matches of the figure's words to Mus musculus gene names (unchecked): Bax, Pcna, Pvr, Ad, Adam17, Hmgb1, Tigit, Tim, Crtam, Cadm1, Cdh1
